Pathway figure: Schematic description of the metabolic network proposed to link DFMO-mediated inhibition of polyamine synthesis to observed perturbations in the methionine cycle, trans-sulfuration pathway, purine synthesis/salvage and de novo thymidine production
Paper: Unbiased metabolite profiling indicates that a diminished thymidine pools is the underlying mechanism of colon cancer chemoprevention by alpha-difluoromethylornithine (DFMO). Mavee Witherspoon, et al. Cancer Discov. ;3(9):1072-1081. PMC3770777, F5
Automatic matches of the figure's words to Homo sapiens gene names (unchecked): MTHFS, MTHFR, SHMT1, HLA-DRB1
